# Dubin-Johnson syndrome
KEGG disease H02056
Category: Inherited metabolic disorder

Dubin-Johnson syndrome (DJS) is a rare autosomal recessive disorder characterized by chronic conjugated hyperbilirubinemia and impaired hepatobiliary transport of non-bile salt organic anions. It is caused by mutations in ABCC2, a canalicular bilirubin glucuronide and xenobiotic export pump.

[Genes]
- ABCC2 (ATP binding cassette subfamily C member 2)

[Pathways]
- ABC transporters (hsa02010)
- Bile secretion (hsa04976)

[Parent group]
- Hyperbilirubinemia

[Classification]
- Human diseases in ICD-11 classification > 05 Endocrine, nutritional or metabolic diseases > Metabolic disorders > Inborn errors of metabolism > 5C58  Inborn errors of porphyrin or heme metabolism

[Cross-references]
- ICD-11: 5C58.02
- MeSH: D007566
- OMIM: 237500

[References]
- Kajihara S et al. A splice mutation in the human canalicular multispecific organic anion transporter gene causes Dubin-Johnson syndrome. Biochem Biophys Res Commun 253:454-7 (1998) PMID:9878557
- Slachtova L et al. Genetic and biochemical study of dual hereditary jaundice: Dubin-Johnson and Gilbert's syndromes. Haplotyping and founder effect of deletion in ABCC2. Eur J Hum Genet 24:704-9 (2016) doi:10.1038/ejhg.2015.181
